N1a-N2b:*-N2b:C8y-C8y
KEGG reaction class RC00252 (atom-type changes at the reaction centre, the different atoms and the matched atoms)

[Substrate-product pairs]
  Anthranilate / Methyl red
  Aniline / para-(Dimethylamino)azobenzene
  4-Aminobenzoate / 4-Carboxy-4'-sulfoazobenzene
  para-(Dimethylamino)azobenzene / N,N-Dimethyl-1,4-phenylenediamine
  N,N-Dimethyl-1,4-phenylenediamine / Methyl red
  4-Aminobenzenesulfonate / 4-Carboxy-4'-sulfoazobenzene

[Reactions]
  4-Aminobenzenesulfonate + 4-Aminobenzoate <=> 4-Carboxy-4'-sulfoazobenzene + 4 H+ (R05277)
  N,N-Dimethyl-1,4-phenylenediamine + Aniline + 2 NADP+ <=> para-(Dimethylamino)azobenzene + 2 NADPH + 2 H+ (R05711)
  Anthranilate + N,N-Dimethyl-1,4-phenylenediamine + 2 NAD+ <=> Methyl red + 2 NADH + 2 H+ (R12035)

[Pathways]
  Aminobenzoate degradation (rn00627)
  Microbial metabolism in diverse environments (rn01120)
